Relations between molecules in a Homo sapiens pathway from HumanCyc.
Pathway Commons derived these pairs by rule from the database's reactions. Any PMIDs belong to those reactions, and may not test the pair.

- Each of AKR1C3, CBR1 catalyses a step that precedes the step catalysed by HPGD [PMID 8086429].
- HPGD catalyses a step that precedes the step catalysed by PTGR1 [PMID 2337593, 8086429, 8576264, 10837478]; PTGR2 [PMID 2337593, 8086429, 17449869, 19000823].
- HPGDS catalyses a step that precedes the step catalysed by AKR1C3 [PMID 3862115, 11672424, 12627223, 15047184].
- PTGDS catalyses a step that precedes the step catalysed by AKR1C3 [PMID 8093029].
- Each of PTGES, PTGES3 catalyses a step that precedes the step catalysed by CBR1 [PMID 7005231, 10922363, 12835322, 18493841, 18682561]; HPGD [PMID 2337593, 8086429, 10922363].
- PTGES2 catalyses a step that precedes the step catalysed by CBR1 [PMID 7005231, 10922363, 12835322, 18493841, 18682561]; HPGD [PMID 2337593, 8086429, 12835322].
- PTGS1 catalyses a step that precedes the step catalysed by HPGDS [PMID 1907252, 9065498, 9353279, 11672424, 14511332]; PTGDS [PMID 1380156, 1907252, 4514999, 7947975, 8093029, 9065498 and 4 more]; PTGES2 [PMID 1907252, 12835322]; PTGES3 [PMID 1907252, 10922363]; PTGES [PMID 1907252, 10922363, 11847219, 14511332]; PTGIS [PMID 1380156, 1907252, 2120373, 2491846, 4514999, 7947975 and 4 more]; TBXAS1 [PMID 945611, 1380156, 1907252, 4514999, 7925341, 7947975 and 4 more].
- PTGS2 catalyses a step that precedes the step catalysed by HPGDS [PMID 1907252, 9065498, 9353279, 11672424, 14511332, 16373578]; PTGDS [PMID 1380156, 1907252, 4514999, 7947975, 8093029, 9065498 and 5 more]; PTGES2 [PMID 12835322, 16373578]; PTGES3 [PMID 10922363, 16373578]; PTGES [PMID 1907252, 10922363, 11847219, 14511332, 16373578]; PTGIS [PMID 1380156, 1907252, 2120373, 2491846, 4514999, 7947975 and 5 more]; TBXAS1 [PMID 945611, 1380156, 4514999, 7925341, 7947975, 9139685 and 4 more].
- Each of prostaglandin A2(1-), prostaglandin F2alpha(1-) is consumed under control of HPGD [PMID 8086429].
- hydrogen donor is consumed under control of PTGS1 [PMID 1907252]; PTGS2 [PMID 7568157, 12391014, 15753205, 16373578].
- arachidonate is consumed under control of PTGS1 [PMID 1907252, 4521806, 4776443, 14511332]; PTGS2 [PMID 1907252, 4521806, 4776443, 7568157, 14511332, 16373578].
- 15-dehydro-prostaglandin E2(1-) is consumed under control of PTGR1; PTGR2 [PMID 17449869, 19000823].
- prostaglandin H2(1-) is consumed under control of HPGDS [PMID 9065498, 9353279, 11672424]; PTGDS [PMID 8093029, 9065498, 9353279]; PTGES2 [PMID 12835322]; PTGES3 [PMID 10922363]; PTGES [PMID 10922363, 11847219]; PTGIS [PMID 2120373, 2491846, 15115769]; TBXAS1 [PMID 945611].
- prostaglandin D2(1-) is consumed under control of AKR1C3.
- prostaglandin E2(1-) is consumed under control of CBR1 [PMID 8740524, 9740676]; HPGD [PMID 2337593, 8086429].
- prostaglandin A2(1-) is used to produce prostaglandin C2(1-).
- prostaglandin C2(1-) is used to produce prostaglandin B2(1-).
- hydrogen donor is used to produce acceptor [PMID 3107223, 3931955, 6406469, 9378846, 10027795, 11050152 and 4 more]; prostaglandin H2(1-).
- arachidonate is used to produce acceptor; prostaglandin H2(1-) [PMID 1907252, 14511332].
- 15-dehydro-prostaglandin E2(1-) is used to produce 13,14-dihydro-15-oxo-prostaglandin E2(1-).
- prostaglandin I2(1-) is used to produce 15-dehydro-prostaglandin I2(1-).
- prostaglandin F2alpha(1-) is used to produce 15-oxoprostaglandin F2alpha(1-).
- prostaglandin H2(1-) is used to produce prostaglandin I2(1-) [PMID 2120373, 2491846]; prostaglandin F2alpha(1-) [PMID 7948008, 12543809]; prostaglandin D2(1-) [PMID 9065498, 9353279]; thromboxane A2(1-) [PMID 2491846, 7811713, 10903770]; prostaglandin E2(1-) [PMID 11847219].
- prostaglandin D2(1-) is used to produce 15-dehydro-prostaglandin D2(1-), prostaglandin F2alpha(1-).
- prostaglandin E2(1-) is used to produce 15-dehydro-prostaglandin E2(1-), prostaglandin A2(1-); prostaglandin F2alpha(1-) [PMID 8740524, 9740676].
- AKR1C3 controls production of prostaglandin F2alpha(1-).
- CBR1 controls production of prostaglandin F2alpha(1-) [PMID 8740524, 9740676].
- HPGD controls production of 15-oxoprostaglandin F2alpha(1-) [PMID 8086429]; 15-dehydro-prostaglandin E2(1-) [PMID 2337593, 8086429].
- HPGDS controls production of prostaglandin D2(1-) [PMID 9065498, 9353279, 11672424].
- PTGDS controls production of prostaglandin D2(1-) [PMID 8093029, 9065498, 9353279].
- PTGES controls production of prostaglandin E2(1-) [PMID 10922363, 11847219].
- PTGES2 controls production of prostaglandin E2(1-) [PMID 12835322].
- PTGES3 controls production of prostaglandin E2(1-) [PMID 10922363].
- PTGIS controls production of prostaglandin I2(1-) [PMID 2120373, 2491846, 15115769].
- PTGR1 controls production of 13,14-dihydro-15-oxo-prostaglandin E2(1-).
- PTGR2 controls production of 13,14-dihydro-15-oxo-prostaglandin E2(1-) [PMID 17449869, 19000823].
- PTGS1 controls production of acceptor [PMID 1907252]; prostaglandin H2(1-) [PMID 1907252, 14511332].
- PTGS2 controls production of acceptor [PMID 7568157, 12391014, 15753205, 16373578]; prostaglandin H2(1-) [PMID 1907252, 14511332, 16373578].
- TBXAS1 controls production of thromboxane A2(1-) [PMID 945611].
- hydrogen donor reacts with arachidonate.

Genes (14): AKR1C3, CBR1, HPGD, HPGDS, PTGDS, PTGES, PTGES2, PTGES3, PTGIS, PTGR1, PTGR2, PTGS1, PTGS2, TBXAS1
Small molecules (17): 13,14-dihydro-15-oxo-prostaglandin E2(1-); 15-dehydro-prostaglandin D2(1-); 15-dehydro-prostaglandin E2(1-); 15-dehydro-prostaglandin I2(1-); 15-oxoprostaglandin F2alpha(1-); acceptor; arachidonate; hydrogen donor; prostaglandin A2(1-); prostaglandin B2(1-); prostaglandin C2(1-); prostaglandin D2(1-); prostaglandin E2(1-); prostaglandin F2alpha(1-); prostaglandin H2(1-); prostaglandin I2(1-); thromboxane A2(1-)

Pathway: C20 prostanoid biosynthesis